Integrative metabolomic and transcriptomic analyses reveal the mechanisms of Tibetan hulless barley grain coloration
Integrative metabolomic and transcriptomic analyses reveal the mechanisms of Tibetan hulless barley grain coloration. Congping Xu, et al. Front Plant Sci. 2022;13:1038625. PMC9641248, F3

Metabolic pathway for flavonoid biosynthesis and putative transcriptional regulatory network. The heatmap presents the expression of corresponding genes (or the relative contents of metabolites) in the three colored qingke varieties. The color scale from blue to red in the heatmap indicates the FPKM of genes (or the relative contents of metabolites) ranging from low to high. Red arrows indicate the main metabolic flux of colored grains during developmental color-changing and maturation stages. Green arrows represent the direction of the diminished metabolic flux for all varieties during developmental color-changing and maturation stages. The full gene/enzyme names and expression level comparisons are shown in . White (W), blue (B), and purple (P) qingke grains in the grain developmental stage (I), grain color-changing stage (II), and grain maturation stage (III), respectively.
